TPO
Type: protein
Organism: Homo sapiens
Identifier: P07202
Protein name: Thyroid peroxidase

Targets:
1. TPO up-regulates the activity of TG by catalytic activity. PMID 23349248
2. TPO up-regulates the quantity of 3,3',5'-triiodothyronine (small molecule) by chemical modification. PMID 28153798
3. TPO up-regulates the quantity of 3,5-diiodo-L-tyrosine (small molecule) by chemical modification. PMID 16098474
4. TPO up-regulates the quantity of 3-iodo-L-tyrosine (small molecule) by chemical modification. PMID 16098474
5. TPO up-regulates the quantity of L-alanine zwitterion (small molecule) by chemical modification. PMID 28153798
6. TPO up-regulates the quantity of L-thyroxine (small molecule) by chemical modification. PMID 28153798
7. TPO up-regulates the quantity of diiodine (small molecule) by chemical modification. PMID 28153798
8. TPO down-regulates the quantity of L-tyrosine zwitterion (small molecule) by chemical modification. PMID 16098474